Immune, antioxidant and inflammatory targets that L-glutamine, L-arginine and BCAA are involved
Amino acid supplementation and impact on immune function in the context of exercise. Vinicius Fernandes Cruzat, et al. J Int Soc Sports Nutr. 2014;11:61. PMC4272512, Figure 2

Immune, antioxidant and inflammatory targets that L-glutamine, L-arginine and BCAA are involved. From L-glutamine, glutamate (GLU) is produced through glutaminase activity (GLS), releasing ammonium ion (NH4+). Inside of mitochondria or in the cytosol, glutamate from L-glutamine, L-leucine (LEU) or L-arginine (ARG) is an important fuel (ATP) and/or precursor for the synthesis of intermediate metabolism of amino acids such as ornithine (ORN), antioxidant defenses such as glutathione (GSH), anabolic signals through mTOR cascade, and cell repair system such the as the heat shock proteins (HSPs). HSPs are modulated by the heat shock factor 1, which is activated by the glucosamine pathway, sirtuin 1 (Sirt1) and human antigen R (Hur), also known as nutrient sensors. De novo L-glutamine synthesis can occur through L-glutamine synthetase (GS), using glutamate, ATP and ammonia (NH3). L-glutamine is transported inside the cell trough active transport with sodium (Na+) potassium (K+) ATPase, which augment the absorption of water, altering the volume of the cell and stimulate the resistance to damage. L-arginine availability is important to NO production through nitric oxide synthase 2 (NOS2) and citrulline (CIT). Other Abbreviations: heat shock elements (HSEs); oxidized GSH (GSSG); GSH-S reductase (GSR); glutamate dehydrogenase (GLUD); alpha-ketoglutarato (α-KG).

Possible Homo sapiens genes, matched automatically to the figure's text: GLS, GSR, SIRT1, MTOR, HSF1, NOS2
